# frizzled & smoothened
Organism: Homo sapiens
Source: HPMR, functional category of intercellular communication
Parent category: receptor

Members (10):
- FZD10, FZD2, FZD3, FZD4, FZD5, FZD6, FZD7, FZD8, FZD9, SMO